Galactose metabolism in Candida maltosa (Yeast)

Class: Carbohydrate metabolism

Member: Galactokinase, gene GAL1, UniProt P56599, EC 2.7.1.6
  alpha-D-galactose + ATP => alpha-D-galactose 1-phosphate + ADP + H(+) [RHEA:13553]
  Evidence for the pathway: by similarity
Member: Bifunctional protein GAL10, gene GAL10, UniProt P56600, EC 5.1.3.2, 5.1.3.3
  UDP-alpha-D-glucose = UDP-alpha-D-galactose [RHEA:22168]
  alpha-D-glucose = beta-D-glucose [RHEA:10264]
  Cofactors: NAD(+)
